chi,chi-caroten-18-oate (cpd22958) in ModelSEED biochemistry

formula C40H45O2, charge -1, mass 558.0; SMILES CC(/C=C/C=C(C)/C=C/c1ccc(C)c(C)c1C)=C\C=C\C=C(C)\C=C\C=C(C)\C=C\c1ccc(C(=O)[O-])c(C)c1C; InChIKey YIQWJSYFQYIIKG-OOJPSBAISA-M

Synonyms: chi,chi-caroten-18-oic acid

MetaCyc CPD-11460

Formed in:
- H2O + 18-hydroxy-chi,chi-carotene => 5 H+ + chi,chi-caroten-18-oate (rxn21005)
- H2O + 2 Acceptor + 18-hydroxy-chi,chi-carotene <=> H+ + chi,chi-caroten-18-oate + 2 Donor-H2 (rxn42712)
Consumed in:
- H2O + chi,chi-caroten-18-oate <=> 2 H+ + 18'-hydroxy-chi,chi-caroten-18-oate (rxn21006)
- O2 + chi,chi-caroten-18-oate + Donor-H2 <=> H2O + Acceptor + 18'-hydroxy-chi,chi-caroten-18-oate (rxn48404)